FHL2-CREB complex

Organism: Homo sapiens

Subunits:
Cyclic AMP-responsive element-binding protein 1 (CREB1, UniProt P16220). This protein binds the cAMP response element (CRE), a sequence present in many viral and cellular promoters. CREB stimulates transcription on binding to the CRE. Transcription activation is enhanced by the TORC coactivators which act independently of Ser-133 phosphorylation. Implicated in synchronization of circadian rhythmicity
Four and a half LIM domains protein 2 (FHL2, UniProt Q14192). May function as a molecular transmitter linking various signaling pathways to transcriptional regulation. Negatively regulates the transcriptional repressor E4F1 and may function in cell growth. Inhibits the transcriptional activity of FOXO1 and its apoptotic function by enhancing the interaction of FOXO1 with SIRT1 and FOXO1 deacetylation.